alpha-Aminopropiononitrile (cpd03408) in ModelSEED biochemistry

formula C3H6N2, charge 0, mass 70.0; SMILES CC(N)C#N; InChIKey UAMZETBJZRERCQ-UHFFFAOYSA-N

KEGG C05714; BiGG aprop

Formed in:
- NH3 + Acetaldehyde + HCN => H2O + H+ + alpha-Aminopropiononitrile (rxn01024, EC 2.7.1.59, 4.2.1.66)
- NH3 + Alanine => 2 H2O + H+ + alpha-Aminopropiononitrile (rxn02525, EC 3.5.5.1)
Consumed in:
- 2 H2O + H+ + alpha-Aminopropiononitrile <=> NH3 + L-Alanine (rxn09519, EC 3.5.5.1)
- 2 H2O + H+ + alpha-Aminopropiononitrile <=> NH3 + D-Alanine (rxn15410, EC 3.5.5.1)